Pathway figure: MetaCore pathway analysis of coiled-coil domain-containing protein 167 (CCDC167)-co-expressed genes in breast cancer patient databases
Paper: CCDC167 as a potential therapeutic target and regulator of cell cycle-related networks in breast cancer. Pin-Shern Chen, et al. Aging (Albany NY). 2021 Feb 15;13(3):4157-4181. PMC7906182, F3
Possible Homo sapiens genes, matched automatically to the figure's text: PART1, CAT, PLK1, CDK1, CDC14A, APC, RASSF1, CDK2, TCP1, CDC25A, CDC20, CS, BUB1, BUB3, SKP2

Caption: MetaCore pathway analysis of coiled-coil domain-containing protein 167 (CCDC167)-co-expressed genes in breast cancer patient databases. CCDC167-co-expressed genes in breast cancer from TCGA and METABRIC databases were acquired and identified by the Venn diagram analysis in . These 945 genes were further exported to the MetaCore pathway analysis tool to identify gene networks and signaling pathways. The “cell cycle role of anaphase-promoting complex (APC) in cell cycle regulation” was the most significantly associated pathway. APC forms a complex with cell division cycle 20 (CDC20) or cadherin-1 (CDH1) to regulate the cell cycle.
